Caption: Differentially accumulated proteins in starch biosynthetic pathway in taproot of Brassica napus between the beginning (T0) and the end (T1) of vernalization. The blue to red scale is related to the Log2Fc of the down‐ and up‐accumulated enzymes (identified by their Uniprot ID), respectively. Metabolites experimentally measured to accumulate during vernalization are indicated in solid green background. Metabolic pathway was adapted from KEGG database
Paper: The Taproot Acts as a Storage Organ During Rapeseed Vernalization. Maxence James, et al. Physiol Plant. 2025 May 20;177(3). PMC12092965, F7
Pathway figure: Differentially accumulated proteins in starch biosynthetic pathway in taproot of Brassica napus between the beginning (T0) and the end (T1) of vernalization
